A compound

Properties:
Formula: C12H8Cl2
Exact mass: 222.0003
Mol weight: 223.09

The compound described above: 2,5-Dichlorobiphenyl
KEGG compound C14354
Also called: PCB 9

Cross-references:
CAS: 34883-39-1
PubChem: 17395354
ChEBI: 34246
NIKKAJI: J88.974A
